Activated Notch signaling in ECs mediates CKD-induced neointima formation
Blocking Notch in Endothelial Cells Prevents Arteriovenous Fistula Failure Despite CKD. Yun Wang, et al. J Am Soc Nephrol. 2014 Apr;25(4):773-783. PMC3968498, F8

Activated Notch signaling in ECs mediates CKD-induced neointima formation. Complications of CKD (such as TGF-β1) induce activation of Notch signaling that stimulates the expression of mesenchymal markers in ECs of AVFs. This leads to EC barrier dysfunction and enhances infiltration of inflammatory cells. These responses promote the formation of neointima and loss of dialysis access. Knockdown of Notch pathway in ECs suppresses CKD-induced neointima formation.

Automatic matches of the figure's words to Homo sapiens gene names (unchecked): TGFB1, RBPJ, NOTCH1, NOTCH4, NOTCH2, NOTCH3
